Tropisetron
Homo sapiens, Comparative Toxicogenomics Database, MeSH D000077526

Tropisetron results in increased expression of protein modified form:
- CASP3 (PMID 34654991)

Interactions in context:
- Tropisetron inhibits the reaction [Lipopolysaccharides results in increased secretion of IL1B protein] (PMID 24374478)
- [Paclitaxel co-treated with Tropisetron] results in decreased expression of RELA protein (PMID 34654991)
- Tropisetron inhibits the reaction [SLC22A2 protein results in increased uptake of 4-(4-dimethylaminostyryl)-1-methylpyridinium] (PMID 21599003)
- Tropisetron inhibits the reaction [Lipopolysaccharides results in increased secretion of TNF protein] (PMID 24374478)

Effects on cell and tissue processes:
- Tropisetron results in increased apoptotic nuclear changes, in Melanocytes, Cell Line, Tumor (PMID 34654991)
- Tropisetron affects cytoplasmic microtubule organization, in Melanocytes, Cell Line, Tumor (PMID 34654991)
- Tropisetron inhibits the reaction [[cilostamide results in increased susceptibility to psilocin] which results in increased heart contraction], in Heart Atria, Cells, Cultured (PMID 38876450)
- Tropisetron inhibits the reaction [[cilostamide results in increased susceptibility to Psilocybin] which results in increased heart contraction], in Heart Atria, Cells, Cultured (PMID 38876450)
- Tropisetron promotes the reaction [Paclitaxel results in increased negative regulation of cell population proliferation], in Melanocytes, Cell Line, Tumor (PMID 34654991)
- Tropisetron results in increased negative regulation of cell population proliferation, in Skin, Fibroblasts, Cells, Cultured (PMID 34654991)
- Tropisetron results in increased negative regulation of cell population proliferation, in Melanocytes, Cell Line, Tumor (PMID 34654991)
- Tropisetron results in increased negative regulation of G0 to G1 transition, in Melanocytes, Cell Line, Tumor (PMID 34654991)
- Tropisetron promotes the reaction [Paclitaxel results in increased negative regulation of mitochondrial membrane potential], in Melanocytes, Cell Line, Tumor (PMID 34654991)
- Tropisetron results in increased negative regulation of mitochondrial membrane potential, in Melanocytes, Cell Line, Tumor (PMID 34654991)
- [Tropisetron results in increased regulation of cellular response to drug] which results in increased positive regulation of cytosolic calcium ion concentration, in Melanocytes, Cell Line, Tumor (PMID 34654991)
- [Paclitaxel co-treated with Tropisetron] results in increased positive regulation of ERK1 and ERK2 cascade, in Melanocytes, Cell Line, Tumor (PMID 34654991)
- Tropisetron results in increased regulation of cellular response to drug, in Melanocytes, Cell Line, Tumor (PMID 34654991)
